YCP4 (SGD:S000000597)
Organism: Saccharomyces cerevisiae S288C
Type: Gene Ontology causal activity model

Annotated activities:
- YCP4 (located in eisosome) acts causally upstream of or within positive regulation of ferroptosis [mutant phenotype: PMID 38096056]
Other statements:
- YCP4 (located in cell periphery) [high throughput direct assay: PMID 26928762]
- YCP4 (located in cytoplasm) [high throughput direct assay: PMID 14562095]
- YCP4 (located in mitochondrion) [high throughput direct assay: PMID 14576278]
- YCP4 (located in plasma membrane; located in plasma membrane) [direct assay, high throughput direct assay: PMID 16622836, PMID 38096056]